Organism: Homo sapiens
Source: DIANA-TarBase

Experimentally supported targets (75):
- ABHD4 (abhydrolase domain containing 4, N-acyl phospholipase B)
- AFAP1 (actin filament associated protein 1)
- ANKLE2 (ankyrin repeat and LEM domain containing 2)
- ANXA2 (annexin A2)
- ARHGAP35 (Rho GTPase activating protein 35)
- ARID1A (AT-rich interaction domain 1A)
- ARID2 (AT-rich interaction domain 2)
- ASAP1 (ArfGAP with SH3 domain, ankyrin repeat and PH domain 1)
- ASF1B (anti-silencing function 1B histone chaperone)
- BTF3L4 (basic transcription factor 3 like 4)
- CAV2 (caveolin 2)
- CCN2 (cellular communication network factor 2)
- CEMIP2 (cell migration inducing hyaluronidase 2)
- CNST (consortin, connexin sorting protein)
- COBLL1 (cordon-bleu WH2 repeat protein like 1)
- COL6A1 (collagen type VI alpha 1 chain)
- DBT (dihydrolipoamide branched chain transacylase E2)
- DDIT4 (DNA damage inducible transcript 4)
- DICER1 (dicer 1, ribonuclease III)
- DST (dystonin)
- ENO1 (enolase 1)
- ENOSF1 (enolase superfamily member 1)
- EP400 (E1A binding protein p400)
- EXOC3 (exocyst complex component 3)
- FAM204A (family with sequence similarity 204 member A)
- GART (phosphoribosylglycinamide formyltransferase, phosphoribosylglycinamide synthetase, phosphoribosylaminoimidazole synthetase)
- IPO13 (importin 13)
- JPT2 (Jupiter microtubule associated homolog 2)
- KHDRBS1 (KH RNA binding domain containing, signal transduction associated 1)
- MACF1 (microtubule actin crosslinking factor 1)
- MAPRE1 (microtubule associated protein RP/EB family member 1)
- MCM4 (minichromosome maintenance complex component 4)
- MKNK2 (MAPK interacting serine/threonine kinase 2)
- MLLT10 (MLLT10 histone lysine methyltransferase DOT1L cofactor)
- MOB1A (MOB kinase activator 1A)
- MTHFD1L (methylenetetrahydrofolate dehydrogenase (NADP+ dependent) 1 like)
- MTMR3 (myotubularin related protein 3)
- MYO1B (myosin IB)
- NECTIN2 (nectin cell adhesion molecule 2)
- NFE2L2 (NFE2 like bZIP transcription factor 2)
- NIPBL (NIPBL cohesin loading factor)
- NONO (non-POU domain containing octamer binding)
- NPTN (neuroplastin)
- NUP133 (nucleoporin 133)
- OSMR (oncostatin M receptor)
- PCSK1 (proprotein convertase subtilisin/kexin type 1)
- PEX1 (peroxisomal biogenesis factor 1)
- PGM3 (phosphoglucomutase 3)
- PKM (pyruvate kinase M1/2)
- PKP4 (plakophilin 4)
- PLCXD3 (phosphatidylinositol specific phospholipase C X domain containing 3)
- RASSF8 (Ras association domain family member 8)
- RPS4Y1 (ribosomal protein S4 Y-linked 1)
- SETD5 (SET domain containing 5)
- SHISA5 (shisa family member 5)
- SIX4 (SIX homeobox 4)
- SRPRA (SRP receptor subunit alpha)
- SRRM2 (serine/arginine repetitive matrix 2)
- STARD13 (StAR related lipid transfer domain containing 13)
- STRAP (serine/threonine kinase receptor associated protein)
- TEX261 (testis expressed 261)
- THUMPD3 (THUMP domain 3 tRNA guanosine methyltransferase)
- TJP1 (tight junction protein 1)
- TMEM109 (transmembrane protein 109)
- TMEM97 (transmembrane protein 97)
- TRIM28 (tripartite motif containing 28)
- TRIP10 (thyroid hormone receptor interactor 10)
- TRIP12 (thyroid hormone receptor interactor 12)
- UBC (ubiquitin C)
- UBR3 (ubiquitin protein ligase E3 component n-recognin 3)
- UBXN7 (UBX domain protein 7)
- VCAN (versican)
- WSB1 (WD repeat and SOCS box containing 1)
- ZNF121 (zinc finger protein 121)
- ZSWIM4 (zinc finger SWIM-type containing 4)

microRNA: hsa-miR-125a-3p
